Rienksma2014 - Genome-scale constraint-based metabolic model of M.tuberculosis (BioModels MODEL1411110000): Methylcitrate cycle
Organism: Mycobacterium tuberculosis
2 reactions and 4 genes.

1. R04425 (ACN3), EC 4.2.1.3
   H2O + (Z)-But-2-ene-1,2,3-tricarboxylate <-> (2S,3R)-3-Hydroxybutane-1,2,3-tricarboxylate;  (cytoplasm)
   Genes: Rv1475c

2. R00409 (ICL2), EC 4.1.3.30
   (2S,3R)-3-Hydroxybutane-1,2,3-tricarboxylate; -> Pyruvate + Succinate  (cytoplasm)
   Genes: Rv0467 or (Rv1915 and Rv1916)